Organism: Homo sapiens

Subunits
E3 ubiquitin-protein ligase CBL (CBL, UniProt P22681), EC 6.3.2.-. Participates in signal transduction in hematopoietic cells. Adapter protein that functions as a negative regulator of many signaling pathways that start from receptors at the cell surface. Acts as an E3 ubiquitin-protein ligase, which accepts ubiquitin from specific E2 ubiquitin-conjugating enzymes, and then transfers it to substrates promoting their degradation by the proteasome. Recognizes activated receptor tyrosine kinases, including PDGFA, EGF and CSF1, and terminates signaling
SH3 domain-containing kinase-binding protein 1 (SH3KBP1, UniProt Q96B97). Adapter protein involved in regulating diverse signal transduction pathways. Involved in the regulation of endocytosis and lysosomal degradation of ligand-induced receptor tyrosine kinases, including EGFR and MET/hepatocyte growth factor receptor, through a association with CBL and endophilins. The association with CBL, and thus the receptor internalization, may inhibited by an interaction with PDCD6IP and/or SPRY2. Involved in regulation of ligand-dependent endocytosis of the IgE receptor. Attenuates phosphatidylinositol 3-kinase activity by interaction with its regulatory subunit (By similarity). May be involved in regulation of cell adhesion; promotes the interaction between TTK2B and PDCD6IP. May be involved in the regulation of cellular stress response via the MAPK pathways through its interaction with MAP3K4. Is involved in modulation of tumor necrosis factor mediated apoptosis. Plays a role in the regulation of cell morphology and cytoskeletal organization. Required in the control of cell shape and migration.

Enzyme or complex: CIN85-CBL complex